Candidate Homo sapiens genes, from OCR of the figure and alias matching: HK2, KCNA5, KIF2A, KLK2, HOOK2, BGN, GPI, PGPEP1, G6PD, UBL4A, SLC16A1, MCAT, MCPH1

Caption: The targets of 2-DG. Similar to glucose, 2-DG is taken up through GLUTs and then is phosphorylated by HK to form 2-DG-6-P, and 2-DG competitively inhibits GLUTs. 2-DG-6-P cannot be further metabolized via glycolysis but accumulates in the cell and non-competitively inhibits HK and competitively inhibits PGI. NADPH generation is inhibited. Only one molecule of NADPH can be generated from the conversion of 2-DG-6-P to 2-DG-6-phosphogluconolactone. 2-DG structurally resembles mannose and undergoes conversion into 2-DG-GDP, which interferes with the N-linked glycosylation of proteins. The inhibition of N-linked glycosylation induces the accumulation of unfold/misfolded proteins in the ER, resulting in ER stress and constant cell apoptosis. Intracellular glucose can promote glycosylation because its metabolic product F-6-P can be used in the mannose glycosylation pathway. However, upstream glucose metabolism is inhibited by 2-DG, which may not allow exogenous glucose to restore the interrupted N-linked glycosylation. GLUTs, glucose transporters; HK, hexokinase; PGI, phosphoglucose isomerase; G-6-PD, glucose-6-phosphate dehydrogenase; GDP, guanosine diphosphate; MCT, monocarboxylate transporter.
Paper: Targeting Cancer Metabolism - Revisiting the Warburg Effects. Quangdon Tran, et al. Toxicol Res. 2016 Jul;32(3):177-193. PMC4946416, F3
Pathway figure: The targets of 2-DG
